PHOX2A
Organism: Homo sapiens
Identifier: O14813
Protein name: Paired mesoderm homeobox protein 2A

Regulation collected from pathway and interaction resources:
- PRKACA (cAMP-dependent protein kinase catalytic subunit alpha) inhibits PHOX2A [HPRD, PhosphoPoint, PhosphoSite, SIGNOR, iPTMnet; PMID 9341190, 19564421]
- PHOX2B (Paired mesoderm homeobox protein 2B) induces transcription of PHOX2A [ExTRI, NTNU.Curated, Pavlidis2021, TFactS, TRRUST, DoRothEA confidence D; PMID 11549713, 11752063, 15888479]
- ASCL1 (Achaete-scute homolog 1) induces transcription of PHOX2A [ExTRI, GEREDB, Pavlidis2021; PMID 9435281, 9435282]
- HAND2 (Heart- and neural crest derivatives-expressed protein 2) induces transcription of PHOX2A [GEREDB, TRRUST, DoRothEA confidence D; PMID 14506227, 16280598]
- Phosphorylation at Ser153 by PRKACA [PhosphoSite, SIGNOR; PMID 19564421]
- Binding partners, no direction known: PHOX2A [HINT, HPRD; PMID 10644760, 11943777]

Intercellular roles and location: intracellular